MNXR173856: ent-isokaurene,NADPH:oxygen oxidoreductase (hydroxylating)

Reaction: H(+) (MNXM1) + ent-isokaurene (MNXM2822) + O2 (MNXM735438) + NADPH (MNXM738702) = ent-2alpha-hydroxyisokaurene (MNXM5737) + NADP(+) (MNXM5) + H2O (WATER)
Mass and charge balanced.
Compounds:
- H(+) (MNXM1; mnx:PROTON), H, charge 1, SMILES [H+]
- ent-isokaurene (MNXM2822; chebi:50783), C20H32, charge 0, SMILES CC1=C[C@@]23CC[C@@H]4C(C)(C)CCC[C@@]4(C)[C@@H]2CC[C@@H]1C3
- O2 (MNXM735438; chebi:15379), O2, charge 0, SMILES O=O
- NADPH (MNXM738702; chebi:57783), C21H26N7O17P3, charge -4, SMILES NC(=O)C1=CN([C@@H]2O[C@H](COP(=O)([O-])OP(=O)([O-])OC[C@H]3O[C@@H](N4C=NC5=C4N=CN=C5N)[C@H](OP(=O)([O-])[O-])[C@@H]3O)[C@@H](O)[C@H]2O)C=CC1
- ent-2alpha-hydroxyisokaurene (MNXM5737; chebi:63642), C20H32O, charge 0, SMILES CC1=C[C@@]23CC[C@@H]4C(C)(C)C[C@@H](O)C[C@@]4(C)[C@@H]2CC[C@@H]1C3
- NADP(+) (MNXM5; chebi:58349), C21H25N7O17P3, charge -3, SMILES NC(=O)C1=CC=C[N+]([C@@H]2O[C@H](COP(=O)([O-])OP(=O)([O-])OC[C@H]3O[C@@H](N4C=NC5=C4N=CN=C5N)[C@H](OP(=O)([O-])[O-])[C@@H]3O)[C@@H](O)[C@H]2O)=C1
- H2O (WATER; mnx:WATER), H2O, charge 0, SMILES [H]O[H]
EC numbers: 1.14.13; 1.14.13.143 (Transferred entry: 1.14.14.76)

The same reaction in each source database:
- MetaCyc RXN-18940: ent-isokaurene + dioxygen + NADPH + H+ => ent-isokauren-2alpha-ol + H2O + NADP+
- ModelSEED rxn16702 (ent-isokaurene,NADPH:oxygen oxidoreductase (hydroxylating); R09861; ent-isokaurene C2-hydroxylase): NADPH + O2 + H+ + ent-Isokaurene = H2O + NADP + ent-2alpha-Hydroxyisokaurene
